Kinetic measurements of one enzymatic reaction
Bacillus subtilis: laccase (EC 1.10.3.2), cotA (P07788). Source: Perturbations of the T1 copper site in the CotA laccase from Bacillus subtilis: structural, biochemical, enzymatic and stability studies (PMID 16680453).
  - forward direction; rate law Michaelis-Menten; pH 6, 37 °C; Km(Potassium ferrocyanide) 6.9e-05 ± 2e-06 M, concentration(Potassium ferrocyanide) 1e-05 to 0.0002 M, kcat 54.5 ± 1 s^-1
  - forward direction
Bacillus subtilis: laccase (EC 1.10.3.2), cotA (P07788). Source: Copper incorporation into recombinant CotA laccase from Bacillus subtilis: characterization of fully copper loaded enzymes (PMID 17957391).
  - forward direction; tissue spore; rate law Michaelis-Menten; recombinant; pH 3, 37 °C; kcat 22 ± 1 s^-1, Km(Potassium ferrocyanide) 8.4e-05 ± 7e-06 M, concentration(unknown compound) 0.3 mg/ml, concentration(Potassium ferrocyanide) 0 to 0.001 M
  - forward direction; tissue spore; rate law Michaelis-Menten; recombinant; pH 3, 37 °C; concentration(Potassium ferrocyanide) 0 to 0.001 M, Km(Potassium ferrocyanide) 4e-05 ± 3e-06 M, concentration(unknown compound) 0.3 mg/ml, kcat 411 ± 15 s^-1
  - forward direction; tissue spore; rate law Michaelis-Menten; recombinant; pH 3, 37 °C; concentration(unknown compound) 0.3 mg/ml, Km(Potassium ferrocyanide) 5.2e-05 ± 6e-06 M, concentration(Potassium ferrocyanide) 0 to 0.001 M, kcat 484 ± 37 s^-1
  - forward direction; tissue spore; rate law Michaelis-Menten; recombinant; pH 3, 37 °C; concentration(Potassium ferrocyanide) 0 to 0.001 M, Km(Potassium ferrocyanide) 5.1e-05 ± 5e-06 M, kcat 193 ± 9 s^-1, concentration(unknown compound) 0.3 mg/ml
  - forward direction; tissue spore; rate law Michaelis-Menten; recombinant; pH 3, 37 °C; Km(Potassium ferrocyanide) 5.6e-05 ± 1.1e-05 M, kcat 529 ± 79 s^-1, concentration(Potassium ferrocyanide) 0 to 0.001 M, concentration(unknown compound) 0.3 mg/ml
Marinomonas mediterranea: catechol oxidase (EC 1.10.3.1), ppoA (Q9KJB8). Source: Alkali and halide-resistant catalysis by the multipotent oxidase from Marinomonas mediterranea (PMID 15831249).
  - forward direction; rate law Michaelis-Menten; kcat 162.8 s^-1, kcat/Km(Potassium ferrocyanide) 8.4e+04 M^-1 s^-1, Km(Potassium ferrocyanide) 0.0019 M
Streptomyces anulatus: laccase (EC 1.10.3.2).
  - forward direction; recombinant; pH 3.5, 30 °C; kcat/Km(Potassium ferrocyanide) 4.33e+04 M^-1 s^-1, Km(Potassium ferrocyanide) 0.00067 ± 2e-05 M, kcat 29 ± 0.8 s^-1
Streptomyces californicus: laccase (EC 1.10.3.2), A0A6G2W9K1, A0A1G6NPX3, A0A6G2W9K1, A0A1G6NPX3. Source: Transformation of low molecular compounds and soil humic acid by two domain laccase of Streptomyces puniceus in the presence of ferulic and caffeic acids (PMID 32946485).
  - forward direction; rate law Michaelis-Menten; recombinant; pH 4, 30 °C; Km(Potassium ferrocyanide) 0.00087 ± 4e-05 M, kcat/Km(Potassium ferrocyanide) 4.48e+04 M^-1 s^-1, kcat 39 ± 0.7 s^-1
Streptomyces viridochromogenes: laccase (EC 1.10.3.2), J9S5G3. Source: Structural and functional characterization of two-domain laccase from Streptomyces viridochromogenes (PMID 25778839).
  - forward direction; cofactor Cu2+; rate law Michaelis-Menten; recombinant; pH 4, 30 °C; concentration(Potassium ferrocyanide) 0 to 0.001 M, kcat 34.4 ± 1.7 s^-1, Km(Potassium ferrocyanide) 0.00038 ± 1.2e-05 M, kcat/Km(Potassium ferrocyanide) 9.05e+04 M^-1 s^-1
Trametes hirsuta: laccase (EC 1.10.3.2), Lac (B2L9C1). Source: Purification and characterization of the constitutive form of laccase from the basidiomycete Coriolus hirsutus and effect of inducers on laccase synthesis (PMID 9693088).
  - forward direction; rate law Michaelis-Menten; pH 4.9, 25 °C; kcat 403.8 s^-1, concentration(unknown compound) 2.5e-07 M, Km(Potassium ferrocyanide) 0.0001676 M, kcat/Km(Potassium ferrocyanide) 2.41e+06 M^-1 s^-1, concentration(O2) 0.00026 M
unknown prokaryotic organism: laccase (EC 1.10.3.2), G8IJH7. Source: A new marine bacterial laccase with chloride-enhancing, alkaline-dependent activity and dye decolorization ability (PMID 22377476).
  - forward direction; cofactor Cu2+; recombinant; pH 7.5, 45 °C; concentration(Cu2+) 1e-05 M, kcat 321 s^-1, kcat/Km(Potassium ferrocyanide) 8.42e+05 M^-1 s^-1, Km(Potassium ferrocyanide) 0.000381 M

Reaction: O2 + 2 Potassium ferrocyanide <-> 2 H2O + 2 Potassium ferricyanide (SABIO-RK)